3beta-hydroxysteroid 3-dehydrogenase
Rhea reaction RHEA:36379

Enzyme classification: EC 1.1.1.270, 3beta-hydroxysteroid 3-dehydrogenase
Equation: 3-dehydro-4alpha-methylzymosterol + NADPH + H(+) = 4alpha-methylzymosterol + NADP(+)
Left side:
- 3-dehydro-4alpha-methylzymosterol [3-dehydro-4α-methylzymosterol]: CHEBI:136486; formula C28H44O, charge 0; SMILES CC(C)=CCC[C@@H](C)[C@H]1CC[C@H]2C3=C(CC[C@]12C)[C@@]1(C)CCC(=O)[C@@H](C)[C@@H]1CC3
- NADPH [NADPH(4−)]: CHEBI:57783; formula C21H26N7O17P3, charge -4; SMILES NC(=O)C1=CN([C@@H]2O[C@H](COP(=O)([O-])OP(=O)([O-])OC[C@H]3O[C@@H](n4cnc5c(N)ncnc54)[C@H](OP(=O)([O-])[O-])[C@@H]3O)[C@@H](O)[C@H]2O)C=CC1
- H(+) [hydron]: CHEBI:15378; formula H, charge 1; SMILES [H+]
Right side:
- 4alpha-methylzymosterol [4α-methylzymosterol]: CHEBI:1949; formula C28H46O, charge 0; SMILES CC(C)=CCC[C@@H](C)[C@H]1CC[C@H]2C3=C(CC[C@]12C)[C@@]1(C)CC[C@H](O)[C@@H](C)[C@@H]1CC3
- NADP(+) [NADP(3−)]: CHEBI:58349; formula C21H25N7O17P3, charge -3; SMILES NC(=O)c1ccc[n+]([C@@H]2O[C@H](COP(=O)([O-])OP(=O)([O-])OC[C@H]3O[C@@H](n4cnc5c(N)ncnc54)[C@H](OP(=O)([O-])[O-])[C@@H]3O)[C@@H](O)[C@H]2O)c1
Reaction SMILES (left to right): [H][C@@]12CC[C@]([H])([C@H](C)CCC=C(C)C)[C@@]1(C)CCC1=C2CC[C@@]2([H])[C@H](C)C(=O)CC[C@]12C.NC(=O)C1=CN([C@@H]2O[C@H](COP(=O)([O-])OP(=O)([O-])OC[C@H]3O[C@@H](N4C=NC5=C4N=CN=C5N)[C@H](OP(=O)([O-])[O-])[C@@H]3O)[C@@H](O)[C@H]2O)C=CC1.[H+]>>[H][C@@]12CC[C@]([H])([C@H](C)CCC=C(C)C)[C@@]1(C)CCC1=C2CC[C@@]2([H])[C@H](C)[C@@H](O)CC[C@]12C.NC(=O)C1=CC=C[N+]([C@@H]2O[C@H](COP(=O)([O-])OP(=O)([O-])OC[C@H]3O[C@@H](N4C=NC5=C4N=CN=C5N)[C@H](OP(=O)([O-])[O-])[C@@H]3O)[C@@H](O)[C@H]2O)=C1
Status: approved, chemically balanced.
Gene Ontology function: GO:0000253 3-beta-hydroxysteroid 3-dehydrogenase (NADP+) activity
Cross-references: MetaCyc RXN66-314; KEGG R07495
Specific form of: a 3alpha-hydroxysteroid + NADP(+) = a 3-oxosteroid + NADPH + H(+) (RHEA:34783)

Enzymes curated in Swiss-Prot (8 proteins, 8 organisms):
- Candida albicans (Yeast): ERG27, 3-keto-steroid reductase ERG27 (Q874K0; physiological direction left-to-right; experimental; PMID:15552648)
- Candida albicans (strain SC5314 / ATCC MYA-2876) (Yeast): ERG27, 3-keto-steroid reductase ERG27 (Q5A888; physiological direction left-to-right; experimental; PMID:15552648)
- Homo sapiens (Human): HSD17B7, 3-keto-steroid reductase/17-beta-hydroxysteroid dehydrogenase 7 (P56937; physiological direction left-to-right; experimental; PMID:20659585)
- Methylococcus capsulatus (strain ATCC 33009 / NCIMB 11132 / Bath): sdmB, Sterol demethylase protein B (Q60A54; experimental; PMID:29784781)
- Mus musculus (Mouse): Hsd17b7, 3-keto-steroid reductase/17-beta-hydroxysteroid dehydrogenase 7 (O88736; physiological direction left-to-right; experimental; PMID:20659585)
- Saccharomyces cerevisiae (strain ATCC 204508 / S288c) (Baker's yeast): ERG27, 3-keto-steroid reductase ERG27 (Q12452; physiological direction left-to-right; experimental; PMID:10535978)
- Rattus norvegicus (Rat): Hsd17b7, 3-keto-steroid reductase/17-beta-hydroxysteroid dehydrogenase 7 (Q62904; physiological direction left-to-right; by similarity)
- Schizosaccharomyces pombe (strain 972 / ATCC 24843) (Fission yeast): erg27, 3-keto-steroid reductase erg27 (O74732; physiological direction left-to-right; by similarity)

Literature: PMID:23583456, PMID:20659585, PMID:31887335
